Renshen Baidu Powder Attenuated Intestinal Inflammation and Apoptosis in Ulcerative Colitis Rats through the Inhibition of PI3K/AKT/NFKB Signaling Pathway
Renshen Baidu Powder Attenuated Intestinal Inflammation and Apoptosis in Ulcerative Colitis Rats through the Inhibition of PI3K/AKT/NF-κB Signaling Pathway. Peixu Zhang, et al. Evid Based Complement Alternat Med. 2022;2022:5234025. PMC9356782, F11

The mechanism schematic diagram of RBP. The arrows (⟶) represent the activating effect and the T-arrows (⊣) represent the inhibiting effect.

Text mining of the figure suggests these Homo sapiens genes: AKT1, AKT2, AKT3, BCL2, BAX, PIK3CA, PIK3CB, PIK3CD, PIK3CG, PIK3R3, PIK3R4, PIK3R5, PIK3R6, PIK3R1, PIK3R2, RENBP, SUGP1, CD40, ARHGEF7, ASCC1, H3P40, RELA, SYT1, GORASP1, WNK1, NFKB1, IL6, IL16, TNF
